Hayer2005_AMPAR_CaMKII_strong_coupling (BioModels MODEL9087255381) (part 6 of 7)

Publication: PMID 16110334

306. CaM_Ca_n_minus_CaNAB_slash_PP2B_sbo_20_sbc__1: AMPAR_slash_A831_star_845_star__B831_star_ [geometry] + CaM_Ca_n_minus_CaNAB [geometry] <=> CaM_Ca_n_minus_CaNAB_slash_PP2B_sbo_20_sbc__slash_PP2B_sbo_20_sbc__cplx [geometry]
   rate = k1 * AMPAR_slash_A831_star_845_star__B831_star_ * CaM_Ca_n_minus_CaNAB - k2 * CaM_Ca_n_minus_CaNAB_slash_PP2B_sbo_20_sbc__slash_PP2B_sbo_20_sbc__cplx
   with k1 = 1.81064e-16 litre^2 10^-6 mole^-1 second^-1, k2 = 7.2e-16 litre second^-1
307. CaM_Ca_n_minus_CaNAB_slash_PP2B_sbo_20_sbc__2: CaM_Ca_n_minus_CaNAB_slash_PP2B_sbo_20_sbc__slash_PP2B_sbo_20_sbc__cplx [geometry] => AMPAR_slash_A831_star__B831_star_ [geometry] + CaM_Ca_n_minus_CaNAB [geometry]
   rate = k3 * CaM_Ca_n_minus_CaNAB_slash_PP2B_sbo_20_sbc__slash_PP2B_sbo_20_sbc__cplx
   with k3 = 1.8e-16 litre second^-1
308. CaM_Ca_n_minus_CaNAB_slash_PP2B_sbo_21_sbc__1: AMPAR_slash_A_B845_star_ [geometry] + CaM_Ca_n_minus_CaNAB [geometry] <=> CaM_Ca_n_minus_CaNAB_slash_PP2B_sbo_21_sbc__slash_PP2B_sbo_21_sbc__cplx [geometry]
   rate = k1 * AMPAR_slash_A_B845_star_ * CaM_Ca_n_minus_CaNAB - k2 * CaM_Ca_n_minus_CaNAB_slash_PP2B_sbo_21_sbc__slash_PP2B_sbo_21_sbc__cplx
   with k1 = 1.81064e-16 litre^2 10^-6 mole^-1 second^-1, k2 = 7.2e-16 litre second^-1
309. CaM_Ca_n_minus_CaNAB_slash_PP2B_sbo_21_sbc__2: CaM_Ca_n_minus_CaNAB_slash_PP2B_sbo_21_sbc__slash_PP2B_sbo_21_sbc__cplx [geometry] => AMPAR_slash_A_B [geometry] + CaM_Ca_n_minus_CaNAB [geometry]
   rate = k3 * CaM_Ca_n_minus_CaNAB_slash_PP2B_sbo_21_sbc__slash_PP2B_sbo_21_sbc__cplx
   with k3 = 1.8e-16 litre second^-1
310. CaM_Ca_n_minus_CaNAB_slash_PP2B_sbo_22_sbc__1: AMPAR_slash_A831_star__B845_star_ [geometry] + CaM_Ca_n_minus_CaNAB [geometry] <=> CaM_Ca_n_minus_CaNAB_slash_PP2B_sbo_22_sbc__slash_PP2B_sbo_22_sbc__cplx [geometry]
   rate = k1 * AMPAR_slash_A831_star__B845_star_ * CaM_Ca_n_minus_CaNAB - k2 * CaM_Ca_n_minus_CaNAB_slash_PP2B_sbo_22_sbc__slash_PP2B_sbo_22_sbc__cplx
   with k1 = 1.81064e-16 litre^2 10^-6 mole^-1 second^-1, k2 = 7.2e-16 litre second^-1
311. CaM_Ca_n_minus_CaNAB_slash_PP2B_sbo_22_sbc__2: CaM_Ca_n_minus_CaNAB_slash_PP2B_sbo_22_sbc__slash_PP2B_sbo_22_sbc__cplx [geometry] => AMPAR_slash_A831_star__B [geometry] + CaM_Ca_n_minus_CaNAB [geometry]
   rate = k3 * CaM_Ca_n_minus_CaNAB_slash_PP2B_sbo_22_sbc__slash_PP2B_sbo_22_sbc__cplx
   with k3 = 1.8e-16 litre second^-1
312. CaM_Ca_n_minus_CaNAB_slash_PP2B_sbo_23_sbc__1: AMPAR_slash_A_B831_star_845_star_ [geometry] + CaM_Ca_n_minus_CaNAB [geometry] <=> CaM_Ca_n_minus_CaNAB_slash_PP2B_sbo_23_sbc__slash_PP2B_sbo_23_sbc__cplx [geometry]
   rate = k1 * AMPAR_slash_A_B831_star_845_star_ * CaM_Ca_n_minus_CaNAB - k2 * CaM_Ca_n_minus_CaNAB_slash_PP2B_sbo_23_sbc__slash_PP2B_sbo_23_sbc__cplx
   with k1 = 1.81064e-16 litre^2 10^-6 mole^-1 second^-1, k2 = 7.2e-16 litre second^-1
313. CaM_Ca_n_minus_CaNAB_slash_PP2B_sbo_23_sbc__2: CaM_Ca_n_minus_CaNAB_slash_PP2B_sbo_23_sbc__slash_PP2B_sbo_23_sbc__cplx [geometry] => AMPAR_slash_A_B831_star_ [geometry] + CaM_Ca_n_minus_CaNAB [geometry]
   rate = k3 * CaM_Ca_n_minus_CaNAB_slash_PP2B_sbo_23_sbc__slash_PP2B_sbo_23_sbc__cplx
   with k3 = 1.8e-16 litre second^-1
314. CaM_Ca_n_minus_CaNAB_slash_PP2B_sbo_24_sbc__1: AMPAR_slash_A831_star__B831_star_845_star_ [geometry] + CaM_Ca_n_minus_CaNAB [geometry] <=> CaM_Ca_n_minus_CaNAB_slash_PP2B_sbo_24_sbc__slash_PP2B_sbo_24_sbc__cplx [geometry]
   rate = k1 * AMPAR_slash_A831_star__B831_star_845_star_ * CaM_Ca_n_minus_CaNAB - k2 * CaM_Ca_n_minus_CaNAB_slash_PP2B_sbo_24_sbc__slash_PP2B_sbo_24_sbc__cplx
   with k1 = 1.81064e-16 litre^2 10^-6 mole^-1 second^-1, k2 = 7.2e-16 litre second^-1
315. CaM_Ca_n_minus_CaNAB_slash_PP2B_sbo_24_sbc__2: CaM_Ca_n_minus_CaNAB_slash_PP2B_sbo_24_sbc__slash_PP2B_sbo_24_sbc__cplx [geometry] => AMPAR_slash_A831_star__B831_star_ [geometry] + CaM_Ca_n_minus_CaNAB [geometry]
   rate = k3 * CaM_Ca_n_minus_CaNAB_slash_PP2B_sbo_24_sbc__slash_PP2B_sbo_24_sbc__cplx
   with k3 = 1.8e-16 litre second^-1
316. CaM_Ca_n_minus_CaNAB_slash_PP2B_sbo_25_sbc__1: AMPAR_slash_A845_star__B845_star_ [geometry] + CaM_Ca_n_minus_CaNAB [geometry] <=> CaM_Ca_n_minus_CaNAB_slash_PP2B_sbo_25_sbc__slash_PP2B_sbo_25_sbc__cplx [geometry]
   rate = k1 * AMPAR_slash_A845_star__B845_star_ * CaM_Ca_n_minus_CaNAB - k2 * CaM_Ca_n_minus_CaNAB_slash_PP2B_sbo_25_sbc__slash_PP2B_sbo_25_sbc__cplx
   with k1 = 1.81064e-16 litre^2 10^-6 mole^-1 second^-1, k2 = 7.2e-16 litre second^-1
317. CaM_Ca_n_minus_CaNAB_slash_PP2B_sbo_25_sbc__2: CaM_Ca_n_minus_CaNAB_slash_PP2B_sbo_25_sbc__slash_PP2B_sbo_25_sbc__cplx [geometry] => AMPAR_slash_A_B845_star_ [geometry] + CaM_Ca_n_minus_CaNAB [geometry]
   rate = k3 * CaM_Ca_n_minus_CaNAB_slash_PP2B_sbo_25_sbc__slash_PP2B_sbo_25_sbc__cplx
   with k3 = 1.8e-16 litre second^-1
318. CaM_Ca_n_minus_CaNAB_slash_PP2B_sbo_26_sbc__1: AMPAR_slash_A831_star_845_star__B845_star_ [geometry] + CaM_Ca_n_minus_CaNAB [geometry] <=> CaM_Ca_n_minus_CaNAB_slash_PP2B_sbo_26_sbc__slash_PP2B_sbo_26_sbc__cplx [geometry]
   rate = k1 * AMPAR_slash_A831_star_845_star__B845_star_ * CaM_Ca_n_minus_CaNAB - k2 * CaM_Ca_n_minus_CaNAB_slash_PP2B_sbo_26_sbc__slash_PP2B_sbo_26_sbc__cplx
   with k1 = 1.81064e-16 litre^2 10^-6 mole^-1 second^-1, k2 = 7.2e-16 litre second^-1
319. CaM_Ca_n_minus_CaNAB_slash_PP2B_sbo_26_sbc__2: CaM_Ca_n_minus_CaNAB_slash_PP2B_sbo_26_sbc__slash_PP2B_sbo_26_sbc__cplx [geometry] => AMPAR_slash_A831_star__B845_star_ [geometry] + CaM_Ca_n_minus_CaNAB [geometry]
   rate = k3 * CaM_Ca_n_minus_CaNAB_slash_PP2B_sbo_26_sbc__slash_PP2B_sbo_26_sbc__cplx
   with k3 = 1.8e-16 litre second^-1
320. CaM_Ca_n_minus_CaNAB_slash_PP2B_sbo_27_sbc__1: AMPAR_slash_A845_star__B831_star_845_star_ [geometry] + CaM_Ca_n_minus_CaNAB [geometry] <=> CaM_Ca_n_minus_CaNAB_slash_PP2B_sbo_27_sbc__slash_PP2B_sbo_27_sbc__cplx [geometry]
   rate = k1 * AMPAR_slash_A845_star__B831_star_845_star_ * CaM_Ca_n_minus_CaNAB - k2 * CaM_Ca_n_minus_CaNAB_slash_PP2B_sbo_27_sbc__slash_PP2B_sbo_27_sbc__cplx
   with k1 = 1.81064e-16 litre^2 10^-6 mole^-1 second^-1, k2 = 7.2e-16 litre second^-1
321. CaM_Ca_n_minus_CaNAB_slash_PP2B_sbo_27_sbc__2: CaM_Ca_n_minus_CaNAB_slash_PP2B_sbo_27_sbc__slash_PP2B_sbo_27_sbc__cplx [geometry] => AMPAR_slash_A_B831_star_845_star_ [geometry] + CaM_Ca_n_minus_CaNAB [geometry]
   rate = k3 * CaM_Ca_n_minus_CaNAB_slash_PP2B_sbo_27_sbc__slash_PP2B_sbo_27_sbc__cplx
   with k3 = 1.8e-16 litre second^-1
322. CaM_Ca_n_minus_CaNAB_slash_PP2B_sbo_28_sbc__1: AMPAR_slash_A835_star_845_star__B835_star_845_star_ [geometry] + CaM_Ca_n_minus_CaNAB [geometry] <=> CaM_Ca_n_minus_CaNAB_slash_PP2B_sbo_28_sbc__slash_PP2B_sbo_28_sbc__cplx [geometry]
   rate = k1 * AMPAR_slash_A835_star_845_star__B835_star_845_star_ * CaM_Ca_n_minus_CaNAB - k2 * CaM_Ca_n_minus_CaNAB_slash_PP2B_sbo_28_sbc__slash_PP2B_sbo_28_sbc__cplx
   with k1 = 1.81064e-16 litre^2 10^-6 mole^-1 second^-1, k2 = 7.2e-16 litre second^-1
323. CaM_Ca_n_minus_CaNAB_slash_PP2B_sbo_28_sbc__2: CaM_Ca_n_minus_CaNAB_slash_PP2B_sbo_28_sbc__slash_PP2B_sbo_28_sbc__cplx [geometry] => AMPAR_slash_A831_star__B831_star_845_star_ [geometry] + CaM_Ca_n_minus_CaNAB [geometry]
   rate = k3 * CaM_Ca_n_minus_CaNAB_slash_PP2B_sbo_28_sbc__slash_PP2B_sbo_28_sbc__cplx
   with k3 = 1.8e-16 litre second^-1
324. CaM_Ca_n_minus_CaNAB_slash_PP2B_sbo_29_sbc__1: AMPAR_slash_A845_star__B845_star_ [geometry] + CaM_Ca_n_minus_CaNAB [geometry] <=> CaM_Ca_n_minus_CaNAB_slash_PP2B_sbo_29_sbc__slash_PP2B_sbo_29_sbc__cplx [geometry]
   rate = k1 * AMPAR_slash_A845_star__B845_star_ * CaM_Ca_n_minus_CaNAB - k2 * CaM_Ca_n_minus_CaNAB_slash_PP2B_sbo_29_sbc__slash_PP2B_sbo_29_sbc__cplx
   with k1 = 1.81064e-16 litre^2 10^-6 mole^-1 second^-1, k2 = 7.2e-16 litre second^-1
325. CaM_Ca_n_minus_CaNAB_slash_PP2B_sbo_29_sbc__2: CaM_Ca_n_minus_CaNAB_slash_PP2B_sbo_29_sbc__slash_PP2B_sbo_29_sbc__cplx [geometry] => AMPAR_slash_A845_star__B [geometry] + CaM_Ca_n_minus_CaNAB [geometry]
   rate = k3 * CaM_Ca_n_minus_CaNAB_slash_PP2B_sbo_29_sbc__slash_PP2B_sbo_29_sbc__cplx
   with k3 = 1.8e-16 litre second^-1
326. CaM_Ca_n_minus_CaNAB_slash_PP2B_sbo_30_sbc__1: AMPAR_slash_A831_star_845_star__B845_star_ [geometry] + CaM_Ca_n_minus_CaNAB [geometry] <=> CaM_Ca_n_minus_CaNAB_slash_PP2B_sbo_30_sbc__slash_PP2B_sbo_30_sbc__cplx [geometry]
   rate = k1 * AMPAR_slash_A831_star_845_star__B845_star_ * CaM_Ca_n_minus_CaNAB - k2 * CaM_Ca_n_minus_CaNAB_slash_PP2B_sbo_30_sbc__slash_PP2B_sbo_30_sbc__cplx
   with k1 = 1.81064e-16 litre^2 10^-6 mole^-1 second^-1, k2 = 7.2e-16 litre second^-1
327. CaM_Ca_n_minus_CaNAB_slash_PP2B_sbo_30_sbc__2: CaM_Ca_n_minus_CaNAB_slash_PP2B_sbo_30_sbc__slash_PP2B_sbo_30_sbc__cplx [geometry] => AMPAR_slash_A831_star_845_star__B [geometry] + CaM_Ca_n_minus_CaNAB [geometry]
   rate = k3 * CaM_Ca_n_minus_CaNAB_slash_PP2B_sbo_30_sbc__slash_PP2B_sbo_30_sbc__cplx
   with k3 = 1.8e-16 litre second^-1
328. CaM_Ca_n_minus_CaNAB_slash_PP2B_sbo_31_sbc__1: AMPAR_slash_A845_star__B831_star_845_star_ [geometry] + CaM_Ca_n_minus_CaNAB [geometry] <=> CaM_Ca_n_minus_CaNAB_slash_PP2B_sbo_31_sbc__slash_PP2B_sbo_31_sbc__cplx [geometry]
   rate = k1 * AMPAR_slash_A845_star__B831_star_845_star_ * CaM_Ca_n_minus_CaNAB - k2 * CaM_Ca_n_minus_CaNAB_slash_PP2B_sbo_31_sbc__slash_PP2B_sbo_31_sbc__cplx
   with k1 = 1.81064e-16 litre^2 10^-6 mole^-1 second^-1, k2 = 7.2e-16 litre second^-1
329. CaM_Ca_n_minus_CaNAB_slash_PP2B_sbo_31_sbc__2: CaM_Ca_n_minus_CaNAB_slash_PP2B_sbo_31_sbc__slash_PP2B_sbo_31_sbc__cplx [geometry] => AMPAR_slash_A845_star__B831_star_ [geometry] + CaM_Ca_n_minus_CaNAB [geometry]
   rate = k3 * CaM_Ca_n_minus_CaNAB_slash_PP2B_sbo_31_sbc__slash_PP2B_sbo_31_sbc__cplx
   with k3 = 1.8e-16 litre second^-1
330. CaM_Ca_n_minus_CaNAB_slash_PP2B_sbo_32_sbc__1: AMPAR_slash_A835_star_845_star__B835_star_845_star_ [geometry] + CaM_Ca_n_minus_CaNAB [geometry] <=> CaM_Ca_n_minus_CaNAB_slash_PP2B_sbo_32_sbc__slash_PP2B_sbo_32_sbc__cplx [geometry]
   rate = k1 * AMPAR_slash_A835_star_845_star__B835_star_845_star_ * CaM_Ca_n_minus_CaNAB - k2 * CaM_Ca_n_minus_CaNAB_slash_PP2B_sbo_32_sbc__slash_PP2B_sbo_32_sbc__cplx
   with k1 = 1.81064e-16 litre^2 10^-6 mole^-1 second^-1, k2 = 7.2e-16 litre second^-1
331. CaM_Ca_n_minus_CaNAB_slash_PP2B_sbo_32_sbc__2: CaM_Ca_n_minus_CaNAB_slash_PP2B_sbo_32_sbc__slash_PP2B_sbo_32_sbc__cplx [geometry] => AMPAR_slash_A831_star_845_star__B831_star_ [geometry] + CaM_Ca_n_minus_CaNAB [geometry]
   rate = k3 * CaM_Ca_n_minus_CaNAB_slash_PP2B_sbo_32_sbc__slash_PP2B_sbo_32_sbc__cplx
   with k3 = 1.8e-16 litre second^-1
332. CaM_Ca_n_minus_CaNAB_slash_PP2B_1: AMPAR_memb_slash_A845_star__B845_star_ [geometry_sbo_1_sbc_] + CaM_Ca_n_minus_CaNAB [geometry] <=> CaM_Ca_n_minus_CaNAB_slash_PP2B_slash_PP2B_cplx [geometry]
   rate = k1 * AMPAR_memb_slash_A845_star__B845_star_ * CaM_Ca_n_minus_CaNAB - k2 * CaM_Ca_n_minus_CaNAB_slash_PP2B_slash_PP2B_cplx
   with k1 = 2.01182e-17 litre^2 10^-6 mole^-1 second^-1, k2 = 7.2e-16 litre second^-1
333. CaM_Ca_n_minus_CaNAB_slash_PP2B_2: CaM_Ca_n_minus_CaNAB_slash_PP2B_slash_PP2B_cplx [geometry] => AMPAR_memb_slash_A_B845_star_ [geometry_sbo_1_sbc_] + CaM_Ca_n_minus_CaNAB [geometry]
   rate = k3 * CaM_Ca_n_minus_CaNAB_slash_PP2B_slash_PP2B_cplx
   with k3 = 1.8e-16 litre second^-1
334. CaM_Ca_n_minus_CaNAB_slash_PP2B_sbo_1_sbc__1: AMPAR_memb_slash_A845_star__B845_star_ [geometry_sbo_1_sbc_] + CaM_Ca_n_minus_CaNAB [geometry] <=> CaM_Ca_n_minus_CaNAB_slash_PP2B_sbo_1_sbc__slash_PP2B_sbo_1_sbc__cplx [geometry]
   rate = k1 * AMPAR_memb_slash_A845_star__B845_star_ * CaM_Ca_n_minus_CaNAB - k2 * CaM_Ca_n_minus_CaNAB_slash_PP2B_sbo_1_sbc__slash_PP2B_sbo_1_sbc__cplx
   with k1 = 2.01182e-17 litre^2 10^-6 mole^-1 second^-1, k2 = 7.2e-16 litre second^-1
335. CaM_Ca_n_minus_CaNAB_slash_PP2B_sbo_1_sbc__2: CaM_Ca_n_minus_CaNAB_slash_PP2B_sbo_1_sbc__slash_PP2B_sbo_1_sbc__cplx [geometry] => AMPAR_memb_slash_A845_star__B [geometry_sbo_1_sbc_] + CaM_Ca_n_minus_CaNAB [geometry]
   rate = k3 * CaM_Ca_n_minus_CaNAB_slash_PP2B_sbo_1_sbc__slash_PP2B_sbo_1_sbc__cplx
   with k3 = 1.8e-16 litre second^-1
336. CaM_Ca_n_minus_CaNAB_slash_PP2B_sbo_2_sbc__1: AMPAR_memb_slash_A_B845_star_ [geometry_sbo_1_sbc_] + CaM_Ca_n_minus_CaNAB [geometry] <=> CaM_Ca_n_minus_CaNAB_slash_PP2B_sbo_2_sbc__slash_PP2B_sbo_2_sbc__cplx [geometry]
   rate = k1 * AMPAR_memb_slash_A_B845_star_ * CaM_Ca_n_minus_CaNAB - k2 * CaM_Ca_n_minus_CaNAB_slash_PP2B_sbo_2_sbc__slash_PP2B_sbo_2_sbc__cplx
   with k1 = 2.01182e-17 litre^2 10^-6 mole^-1 second^-1, k2 = 7.2e-16 litre second^-1
337. CaM_Ca_n_minus_CaNAB_slash_PP2B_sbo_2_sbc__2: CaM_Ca_n_minus_CaNAB_slash_PP2B_sbo_2_sbc__slash_PP2B_sbo_2_sbc__cplx [geometry] => AMPAR_memb_slash_A_B [geometry_sbo_1_sbc_] + CaM_Ca_n_minus_CaNAB [geometry]
   rate = k3 * CaM_Ca_n_minus_CaNAB_slash_PP2B_sbo_2_sbc__slash_PP2B_sbo_2_sbc__cplx
   with k3 = 1.8e-16 litre second^-1
338. CaM_Ca_n_minus_CaNAB_slash_PP2B_sbo_3_sbc__1: AMPAR_memb_slash_A845_star__B [geometry_sbo_1_sbc_] + CaM_Ca_n_minus_CaNAB [geometry] <=> CaM_Ca_n_minus_CaNAB_slash_PP2B_sbo_3_sbc__slash_PP2B_sbo_3_sbc__cplx [geometry]
   rate = k1 * AMPAR_memb_slash_A845_star__B * CaM_Ca_n_minus_CaNAB - k2 * CaM_Ca_n_minus_CaNAB_slash_PP2B_sbo_3_sbc__slash_PP2B_sbo_3_sbc__cplx
   with k1 = 2.01182e-17 litre^2 10^-6 mole^-1 second^-1, k2 = 7.2e-16 litre second^-1
339. CaM_Ca_n_minus_CaNAB_slash_PP2B_sbo_3_sbc__2: CaM_Ca_n_minus_CaNAB_slash_PP2B_sbo_3_sbc__slash_PP2B_sbo_3_sbc__cplx [geometry] => AMPAR_memb_slash_A_B [geometry_sbo_1_sbc_] + CaM_Ca_n_minus_CaNAB [geometry]
   rate = k3 * CaM_Ca_n_minus_CaNAB_slash_PP2B_sbo_3_sbc__slash_PP2B_sbo_3_sbc__cplx
   with k3 = 1.8e-16 litre second^-1
340. CaM_Ca_n_minus_CaNAB_slash_PP2B_sbo_4_sbc__1: AMPAR_memb_slash_A831_star_845_star__B845_star_ [geometry_sbo_1_sbc_] + CaM_Ca_n_minus_CaNAB [geometry] <=> CaM_Ca_n_minus_CaNAB_slash_PP2B_sbo_4_sbc__slash_PP2B_sbo_4_sbc__cplx [geometry]
   rate = k1 * AMPAR_memb_slash_A831_star_845_star__B845_star_ * CaM_Ca_n_minus_CaNAB - k2 * CaM_Ca_n_minus_CaNAB_slash_PP2B_sbo_4_sbc__slash_PP2B_sbo_4_sbc__cplx
   with k1 = 2.01182e-17 litre^2 10^-6 mole^-1 second^-1, k2 = 7.2e-16 litre second^-1
341. CaM_Ca_n_minus_CaNAB_slash_PP2B_sbo_4_sbc__2: CaM_Ca_n_minus_CaNAB_slash_PP2B_sbo_4_sbc__slash_PP2B_sbo_4_sbc__cplx [geometry] => AMPAR_memb_slash_A831_star__B845_star_ [geometry_sbo_1_sbc_] + CaM_Ca_n_minus_CaNAB [geometry]
   rate = k3 * CaM_Ca_n_minus_CaNAB_slash_PP2B_sbo_4_sbc__slash_PP2B_sbo_4_sbc__cplx
   with k3 = 1.8e-16 litre second^-1
342. CaM_Ca_n_minus_CaNAB_slash_PP2B_sbo_5_sbc__1: AMPAR_memb_slash_A831_star_845_star__B845_star_ [geometry_sbo_1_sbc_] + CaM_Ca_n_minus_CaNAB [geometry] <=> CaM_Ca_n_minus_CaNAB_slash_PP2B_sbo_5_sbc__slash_PP2B_sbo_5_sbc__cplx [geometry]
   rate = k1 * AMPAR_memb_slash_A831_star_845_star__B845_star_ * CaM_Ca_n_minus_CaNAB - k2 * CaM_Ca_n_minus_CaNAB_slash_PP2B_sbo_5_sbc__slash_PP2B_sbo_5_sbc__cplx
   with k1 = 2.01182e-17 litre^2 10^-6 mole^-1 second^-1, k2 = 7.2e-16 litre second^-1
343. CaM_Ca_n_minus_CaNAB_slash_PP2B_sbo_5_sbc__2: CaM_Ca_n_minus_CaNAB_slash_PP2B_sbo_5_sbc__slash_PP2B_sbo_5_sbc__cplx [geometry] => AMPAR_memb_slash_A831_star_845_star__B [geometry_sbo_1_sbc_] + CaM_Ca_n_minus_CaNAB [geometry]
   rate = k3 * CaM_Ca_n_minus_CaNAB_slash_PP2B_sbo_5_sbc__slash_PP2B_sbo_5_sbc__cplx
   with k3 = 1.8e-16 litre second^-1
344. CaM_Ca_n_minus_CaNAB_slash_PP2B_sbo_6_sbc__1: AMPAR_memb_slash_A831_star__B845_star_ [geometry_sbo_1_sbc_] + CaM_Ca_n_minus_CaNAB [geometry] <=> CaM_Ca_n_minus_CaNAB_slash_PP2B_sbo_6_sbc__slash_PP2B_sbo_6_sbc__cplx [geometry]
   rate = k1 * AMPAR_memb_slash_A831_star__B845_star_ * CaM_Ca_n_minus_CaNAB - k2 * CaM_Ca_n_minus_CaNAB_slash_PP2B_sbo_6_sbc__slash_PP2B_sbo_6_sbc__cplx
   with k1 = 2.01182e-17 litre^2 10^-6 mole^-1 second^-1, k2 = 7.2e-16 litre second^-1
345. CaM_Ca_n_minus_CaNAB_slash_PP2B_sbo_6_sbc__2: CaM_Ca_n_minus_CaNAB_slash_PP2B_sbo_6_sbc__slash_PP2B_sbo_6_sbc__cplx [geometry] => AMPAR_memb_slash_A831_star__B [geometry_sbo_1_sbc_] + CaM_Ca_n_minus_CaNAB [geometry]
   rate = k3 * CaM_Ca_n_minus_CaNAB_slash_PP2B_sbo_6_sbc__slash_PP2B_sbo_6_sbc__cplx
   with k3 = 1.8e-16 litre second^-1
346. CaM_Ca_n_minus_CaNAB_slash_PP2B_sbo_7_sbc__1: AMPAR_memb_slash_A831_star_845_star__B [geometry_sbo_1_sbc_] + CaM_Ca_n_minus_CaNAB [geometry] <=> CaM_Ca_n_minus_CaNAB_slash_PP2B_sbo_7_sbc__slash_PP2B_sbo_7_sbc__cplx [geometry]
   rate = k1 * AMPAR_memb_slash_A831_star_845_star__B * CaM_Ca_n_minus_CaNAB - k2 * CaM_Ca_n_minus_CaNAB_slash_PP2B_sbo_7_sbc__slash_PP2B_sbo_7_sbc__cplx
   with k1 = 2.01182e-17 litre^2 10^-6 mole^-1 second^-1, k2 = 7.2e-16 litre second^-1
347. CaM_Ca_n_minus_CaNAB_slash_PP2B_sbo_7_sbc__2: CaM_Ca_n_minus_CaNAB_slash_PP2B_sbo_7_sbc__slash_PP2B_sbo_7_sbc__cplx [geometry] => AMPAR_memb_slash_A831_star__B [geometry_sbo_1_sbc_] + CaM_Ca_n_minus_CaNAB [geometry]
   rate = k3 * CaM_Ca_n_minus_CaNAB_slash_PP2B_sbo_7_sbc__slash_PP2B_sbo_7_sbc__cplx
   with k3 = 1.8e-16 litre second^-1
348. CaM_Ca_n_minus_CaNAB_slash_PP2B_sbo_8_sbc__1: AMPAR_memb_slash_A845_star__B831_star_845_star_ [geometry_sbo_1_sbc_] + CaM_Ca_n_minus_CaNAB [geometry] <=> CaM_Ca_n_minus_CaNAB_slash_PP2B_sbo_8_sbc__slash_PP2B_sbo_8_sbc__cplx [geometry]
   rate = k1 * AMPAR_memb_slash_A845_star__B831_star_845_star_ * CaM_Ca_n_minus_CaNAB - k2 * CaM_Ca_n_minus_CaNAB_slash_PP2B_sbo_8_sbc__slash_PP2B_sbo_8_sbc__cplx
   with k1 = 2.01182e-17 litre^2 10^-6 mole^-1 second^-1, k2 = 7.2e-16 litre second^-1
349. CaM_Ca_n_minus_CaNAB_slash_PP2B_sbo_8_sbc__2: CaM_Ca_n_minus_CaNAB_slash_PP2B_sbo_8_sbc__slash_PP2B_sbo_8_sbc__cplx [geometry] => AMPAR_memb_slash_A_B831_star_845_star_ [geometry_sbo_1_sbc_] + CaM_Ca_n_minus_CaNAB [geometry]
   rate = k3 * CaM_Ca_n_minus_CaNAB_slash_PP2B_sbo_8_sbc__slash_PP2B_sbo_8_sbc__cplx
   with k3 = 1.8e-16 litre second^-1
350. CaM_Ca_n_minus_CaNAB_slash_PP2B_sbo_9_sbc__1: AMPAR_memb_slash_A845_star__B831_star_845_star_ [geometry_sbo_1_sbc_] + CaM_Ca_n_minus_CaNAB [geometry] <=> CaM_Ca_n_minus_CaNAB_slash_PP2B_sbo_9_sbc__slash_PP2B_sbo_9_sbc__cplx [geometry]
   rate = k1 * AMPAR_memb_slash_A845_star__B831_star_845_star_ * CaM_Ca_n_minus_CaNAB - k2 * CaM_Ca_n_minus_CaNAB_slash_PP2B_sbo_9_sbc__slash_PP2B_sbo_9_sbc__cplx
   with k1 = 2.01182e-17 litre^2 10^-6 mole^-1 second^-1, k2 = 7.2e-16 litre second^-1
351. CaM_Ca_n_minus_CaNAB_slash_PP2B_sbo_9_sbc__2: CaM_Ca_n_minus_CaNAB_slash_PP2B_sbo_9_sbc__slash_PP2B_sbo_9_sbc__cplx [geometry] => AMPAR_memb_slash_A845_star__B831_star_ [geometry_sbo_1_sbc_] + CaM_Ca_n_minus_CaNAB [geometry]
   rate = k3 * CaM_Ca_n_minus_CaNAB_slash_PP2B_sbo_9_sbc__slash_PP2B_sbo_9_sbc__cplx
   with k3 = 1.8e-16 litre second^-1
352. CaM_Ca_n_minus_CaNAB_slash_PP2B_sbo_10_sbc__1: AMPAR_memb_slash_A_B831_star_845_star_ [geometry_sbo_1_sbc_] + CaM_Ca_n_minus_CaNAB [geometry] <=> CaM_Ca_n_minus_CaNAB_slash_PP2B_sbo_10_sbc__slash_PP2B_sbo_10_sbc__cplx [geometry]
   rate = k1 * AMPAR_memb_slash_A_B831_star_845_star_ * CaM_Ca_n_minus_CaNAB - k2 * CaM_Ca_n_minus_CaNAB_slash_PP2B_sbo_10_sbc__slash_PP2B_sbo_10_sbc__cplx
   with k1 = 2.01182e-17 litre^2 10^-6 mole^-1 second^-1, k2 = 7.2e-16 litre second^-1
353. CaM_Ca_n_minus_CaNAB_slash_PP2B_sbo_10_sbc__2: CaM_Ca_n_minus_CaNAB_slash_PP2B_sbo_10_sbc__slash_PP2B_sbo_10_sbc__cplx [geometry] => AMPAR_memb_slash_A_B831_star_ [geometry_sbo_1_sbc_] + CaM_Ca_n_minus_CaNAB [geometry]
   rate = k3 * CaM_Ca_n_minus_CaNAB_slash_PP2B_sbo_10_sbc__slash_PP2B_sbo_10_sbc__cplx
   with k3 = 1.8e-16 litre second^-1
354. CaM_Ca_n_minus_CaNAB_slash_PP2B_sbo_11_sbc__1: AMPAR_memb_slash_A845_star__B831_star_ [geometry_sbo_1_sbc_] + CaM_Ca_n_minus_CaNAB [geometry] <=> CaM_Ca_n_minus_CaNAB_slash_PP2B_sbo_11_sbc__slash_PP2B_sbo_11_sbc__cplx [geometry]
   rate = k1 * AMPAR_memb_slash_A845_star__B831_star_ * CaM_Ca_n_minus_CaNAB - k2 * CaM_Ca_n_minus_CaNAB_slash_PP2B_sbo_11_sbc__slash_PP2B_sbo_11_sbc__cplx
   with k1 = 2.01182e-17 litre^2 10^-6 mole^-1 second^-1, k2 = 7.2e-16 litre second^-1
355. CaM_Ca_n_minus_CaNAB_slash_PP2B_sbo_11_sbc__2: CaM_Ca_n_minus_CaNAB_slash_PP2B_sbo_11_sbc__slash_PP2B_sbo_11_sbc__cplx [geometry] => AMPAR_memb_slash_A_B831_star_ [geometry_sbo_1_sbc_] + CaM_Ca_n_minus_CaNAB [geometry]
   rate = k3 * CaM_Ca_n_minus_CaNAB_slash_PP2B_sbo_11_sbc__slash_PP2B_sbo_11_sbc__cplx
   with k3 = 1.8e-16 litre second^-1
356. CaM_Ca_n_minus_CaNAB_slash_PP2B_sbo_12_sbc__1: AMPAR_memb_slash_A835_star_845_star__B835_star_845_star_ [geometry_sbo_1_sbc_] + CaM_Ca_n_minus_CaNAB [geometry] <=> CaM_Ca_n_minus_CaNAB_slash_PP2B_sbo_12_sbc__slash_PP2B_sbo_12_sbc__cplx [geometry]
   rate = k1 * AMPAR_memb_slash_A835_star_845_star__B835_star_845_star_ * CaM_Ca_n_minus_CaNAB - k2 * CaM_Ca_n_minus_CaNAB_slash_PP2B_sbo_12_sbc__slash_PP2B_sbo_12_sbc__cplx
   with k1 = 2.01182e-17 litre^2 10^-6 mole^-1 second^-1, k2 = 7.2e-16 litre second^-1
357. CaM_Ca_n_minus_CaNAB_slash_PP2B_sbo_12_sbc__2: CaM_Ca_n_minus_CaNAB_slash_PP2B_sbo_12_sbc__slash_PP2B_sbo_12_sbc__cplx [geometry] => AMPAR_memb_slash_A831_star__B831_star_845_star_ [geometry_sbo_1_sbc_] + CaM_Ca_n_minus_CaNAB [geometry]
   rate = k3 * CaM_Ca_n_minus_CaNAB_slash_PP2B_sbo_12_sbc__slash_PP2B_sbo_12_sbc__cplx
   with k3 = 1.8e-16 litre second^-1
358. CaM_Ca_n_minus_CaNAB_slash_PP2B_sbo_13_sbc__1: AMPAR_memb_slash_A835_star_845_star__B835_star_845_star_ [geometry_sbo_1_sbc_] + CaM_Ca_n_minus_CaNAB [geometry] <=> CaM_Ca_n_minus_CaNAB_slash_PP2B_sbo_13_sbc__slash_PP2B_sbo_13_sbc__cplx [geometry]
   rate = k1 * AMPAR_memb_slash_A835_star_845_star__B835_star_845_star_ * CaM_Ca_n_minus_CaNAB - k2 * CaM_Ca_n_minus_CaNAB_slash_PP2B_sbo_13_sbc__slash_PP2B_sbo_13_sbc__cplx
   with k1 = 2.01182e-17 litre^2 10^-6 mole^-1 second^-1, k2 = 7.2e-16 litre second^-1
359. CaM_Ca_n_minus_CaNAB_slash_PP2B_sbo_13_sbc__2: CaM_Ca_n_minus_CaNAB_slash_PP2B_sbo_13_sbc__slash_PP2B_sbo_13_sbc__cplx [geometry] => AMPAR_memb_slash_A831_star_845_star__B831_star_ [geometry_sbo_1_sbc_] + CaM_Ca_n_minus_CaNAB [geometry]
   rate = k3 * CaM_Ca_n_minus_CaNAB_slash_PP2B_sbo_13_sbc__slash_PP2B_sbo_13_sbc__cplx
   with k3 = 1.8e-16 litre second^-1
360. CaM_Ca_n_minus_CaNAB_slash_PP2B_sbo_14_sbc__1: AMPAR_memb_slash_A831_star_845_star__B831_star_ [geometry_sbo_1_sbc_] + CaM_Ca_n_minus_CaNAB [geometry] <=> CaM_Ca_n_minus_CaNAB_slash_PP2B_sbo_14_sbc__slash_PP2B_sbo_14_sbc__cplx [geometry]
   rate = k1 * AMPAR_memb_slash_A831_star_845_star__B831_star_ * CaM_Ca_n_minus_CaNAB - k2 * CaM_Ca_n_minus_CaNAB_slash_PP2B_sbo_14_sbc__slash_PP2B_sbo_14_sbc__cplx
   with k1 = 2.01182e-17 litre^2 10^-6 mole^-1 second^-1, k2 = 7.2e-16 litre second^-1
361. CaM_Ca_n_minus_CaNAB_slash_PP2B_sbo_14_sbc__2: CaM_Ca_n_minus_CaNAB_slash_PP2B_sbo_14_sbc__slash_PP2B_sbo_14_sbc__cplx [geometry] => AMPAR_memb_slash_A831_star__B831_star_ [geometry_sbo_1_sbc_] + CaM_Ca_n_minus_CaNAB [geometry]
   rate = k3 * CaM_Ca_n_minus_CaNAB_slash_PP2B_sbo_14_sbc__slash_PP2B_sbo_14_sbc__cplx
   with k3 = 1.8e-16 litre second^-1
362. CaM_Ca_n_minus_CaNAB_slash_PP2B_sbo_15_sbc__1: AMPAR_memb_slash_A831_star__B831_star_845_star_ [geometry_sbo_1_sbc_] + CaM_Ca_n_minus_CaNAB [geometry] <=> CaM_Ca_n_minus_CaNAB_slash_PP2B_sbo_15_sbc__slash_PP2B_sbo_15_sbc__cplx [geometry]
   rate = k1 * AMPAR_memb_slash_A831_star__B831_star_845_star_ * CaM_Ca_n_minus_CaNAB - k2 * CaM_Ca_n_minus_CaNAB_slash_PP2B_sbo_15_sbc__slash_PP2B_sbo_15_sbc__cplx
   with k1 = 2.01182e-17 litre^2 10^-6 mole^-1 second^-1, k2 = 7.2e-16 litre second^-1
363. CaM_Ca_n_minus_CaNAB_slash_PP2B_sbo_15_sbc__2: CaM_Ca_n_minus_CaNAB_slash_PP2B_sbo_15_sbc__slash_PP2B_sbo_15_sbc__cplx [geometry] => AMPAR_memb_slash_A831_star__B831_star_ [geometry_sbo_1_sbc_] + CaM_Ca_n_minus_CaNAB [geometry]
   rate = k3 * CaM_Ca_n_minus_CaNAB_slash_PP2B_sbo_15_sbc__slash_PP2B_sbo_15_sbc__cplx
   with k3 = 1.8e-16 litre second^-1
364. CaM_Ca_n_minus_CaNAB_slash_dephosph_neurogranin_PSD_1: CaM_slash_neurogranin_star__PSD [geometry_sbo_1_sbc_] + CaM_Ca_n_minus_CaNAB [geometry] <=> CaM_Ca_n_minus_CaNAB_slash_dephosph_neurogranin_PSD_slash_dephosph_neurogranin_PSD_cplx [geometry]
   rate = k1 * CaM_slash_neurogranin_star__PSD * CaM_Ca_n_minus_CaNAB - k2 * CaM_Ca_n_minus_CaNAB_slash_dephosph_neurogranin_PSD_slash_dephosph_neurogranin_PSD_cplx
   with k1 = 3.33601e-18 litre^2 10^-6 mole^-1 second^-1, k2 = 2.403e-16 litre second^-1
   From Seki et al ABB 316(2):673-679
365. CaM_Ca_n_minus_CaNAB_slash_dephosph_neurogranin_PSD_2: CaM_Ca_n_minus_CaNAB_slash_dephosph_neurogranin_PSD_slash_dephosph_neurogranin_PSD_cplx [geometry] => CaM_slash_neurogranin_PSD [geometry_sbo_1_sbc_] + CaM_Ca_n_minus_CaNAB [geometry]
   rate = k3 * CaM_Ca_n_minus_CaNAB_slash_dephosph_neurogranin_PSD_slash_dephosph_neurogranin_PSD_cplx
   with k3 = 6.03e-17 litre second^-1
366. tot_minus_CaM_minus_CaMKII_minus_PSD_slash_CaM_minus_act_minus_305_minus_PSD_1: CaMKII_minus_thr286_minus_PSD [geometry_sbo_1_sbc_] + tot_minus_CaM_minus_CaMKII_minus_PSD [geometry_sbo_1_sbc_] <=> tot_minus_CaM_minus_CaMKII_minus_PSD_slash_CaM_minus_act_minus_305_minus_PSD_slash_CaM_minus_act_minus_305_minus_PSD_cplx [geometry_sbo_1_sbc_]
   rate = k1 * CaMKII_minus_thr286_minus_PSD * tot_minus_CaM_minus_CaMKII_minus_PSD - k2 * tot_minus_CaM_minus_CaMKII_minus_PSD_slash_CaM_minus_act_minus_305_minus_PSD_slash_CaM_minus_act_minus_305_minus_PSD_cplx
   with k1 = 9.375e-19 litre^2 10^-6 mole^-1 second^-1, k2 = 2.4e-16 litre second^-1
367. tot_minus_CaM_minus_CaMKII_minus_PSD_slash_CaM_minus_act_minus_305_minus_PSD_2: tot_minus_CaM_minus_CaMKII_minus_PSD_slash_CaM_minus_act_minus_305_minus_PSD_slash_CaM_minus_act_minus_305_minus_PSD_cplx [geometry_sbo_1_sbc_] => CaMKII_star__star__star__minus_PSD [geometry_sbo_1_sbc_] + tot_minus_CaM_minus_CaMKII_minus_PSD [geometry_sbo_1_sbc_]
   rate = k3 * tot_minus_CaM_minus_CaMKII_minus_PSD_slash_CaM_minus_act_minus_305_minus_PSD_slash_CaM_minus_act_minus_305_minus_PSD_cplx
   with k3 = 6e-17 litre second^-1
368. tot_minus_CaM_minus_CaMKII_minus_PSD_slash_CaM_minus_act_minus_286_minus_PSD_1: CaMKII_minus_CaM_minus_PSD [geometry_sbo_1_sbc_] + tot_minus_CaM_minus_CaMKII_minus_PSD [geometry_sbo_1_sbc_] <=> tot_minus_CaM_minus_CaMKII_minus_PSD_slash_CaM_minus_act_minus_286_minus_PSD_slash_CaM_minus_act_minus_286_minus_PSD_cplx [geometry_sbo_1_sbc_]
   rate = k1 * CaMKII_minus_CaM_minus_PSD * tot_minus_CaM_minus_CaMKII_minus_PSD - k2 * tot_minus_CaM_minus_CaMKII_minus_PSD_slash_CaM_minus_act_minus_286_minus_PSD_slash_CaM_minus_act_minus_286_minus_PSD_cplx
   with k1 = 7.8126e-20 litre^2 10^-6 mole^-1 second^-1, k2 = 2e-17 litre second^-1
369. tot_minus_CaM_minus_CaMKII_minus_PSD_slash_CaM_minus_act_minus_286_minus_PSD_2: tot_minus_CaM_minus_CaMKII_minus_PSD_slash_CaM_minus_act_minus_286_minus_PSD_slash_CaM_minus_act_minus_286_minus_PSD_cplx [geometry_sbo_1_sbc_] => CaMKII_minus_thr286_minus_CaM_minus_PSD [geometry_sbo_1_sbc_] + tot_minus_CaM_minus_CaMKII_minus_PSD [geometry_sbo_1_sbc_]
   rate = k3 * tot_minus_CaM_minus_CaMKII_minus_PSD_slash_CaM_minus_act_minus_286_minus_PSD_slash_CaM_minus_act_minus_286_minus_PSD_cplx
   with k3 = 5e-18 litre second^-1
370. tot_minus_CaM_minus_CaMKII_minus_PSD_slash_CaM_act_autoph_1: CaMKII_minus_PSD [geometry_sbo_1_sbc_] + tot_minus_CaM_minus_CaMKII_minus_PSD [geometry_sbo_1_sbc_] <=> tot_minus_CaM_minus_CaMKII_minus_PSD_slash_CaM_act_autoph_slash_CaM_act_autoph_cplx [geometry_sbo_1_sbc_]
   rate = k1 * CaMKII_minus_PSD * tot_minus_CaM_minus_CaMKII_minus_PSD - k2 * tot_minus_CaM_minus_CaMKII_minus_PSD_slash_CaM_act_autoph_slash_CaM_act_autoph_cplx
   with k1 = 3.12498e-19 litre^2 10^-6 mole^-1 second^-1, k2 = 8e-17 litre second^-1
371. tot_minus_CaM_minus_CaMKII_minus_PSD_slash_CaM_act_autoph_2: tot_minus_CaM_minus_CaMKII_minus_PSD_slash_CaM_act_autoph_slash_CaM_act_autoph_cplx [geometry_sbo_1_sbc_] => CaMKII_minus_thr286_minus_PSD [geometry_sbo_1_sbc_] + tot_minus_CaM_minus_CaMKII_minus_PSD [geometry_sbo_1_sbc_]
   rate = k3 * tot_minus_CaM_minus_CaMKII_minus_PSD_slash_CaM_act_autoph_slash_CaM_act_autoph_cplx
   with k3 = 2e-17 litre second^-1

Rules and equations
- CaMKII_slash_tot_CaM_CaMKII = CaMKII_slash_CaMKII_minus_CaM + CaMKII_slash_CaMKII_minus_thr286_star__minus_CaM
- CaMKII_slash_tot_autonomous_CaMKII = CaMKII_slash_CaMKII_minus_thr286 + CaMKII_slash_CaMKII_star__star__star_ + basal_CaMKII_cyt
- Ser845 = AMPAR_memb_slash_A_B + AMPAR_memb_slash_A831_star__B + AMPAR_memb_slash_A_B831_star_ + AMPAR_memb_slash_A831_star__B831_star_
- tot_minus_auto_minus_PSD = CaMKII_minus_thr286_minus_PSD + CaMKII_star__star__star__minus_PSD + basal_CaMKII_PSD
- num_286P_minus_PSD = CaMKII_minus_thr286_minus_CaM_minus_PSD + CaMKII_minus_thr286_minus_PSD
- actCaMKII_minus_PSD = CaMKII_minus_thr286_minus_CaM_minus_PSD + CaMKII_minus_CaM_minus_PSD + tot_minus_auto_minus_PSD
- tot_CaMKII_PSD = actCaMKII_minus_PSD + CaMKII_minus_PSD + CaMKII_minus_thr305_minus_PSD
- tot_CaMKII_cyt = CaMKII_slash_CaMKII_minus_CaM + CaMKII_slash_CaMKII_minus_thr286_star__minus_CaM + CaMKII_slash_CaMKII_minus_thr286 + CaMKII_slash_CaMKII_star__star__star_ + CaMKII_slash_CaMK_minus_thr305 + CaMKII_slash_CaMKII + basal_CaMKII_cyt
- I_845_minus_P = AMPAR_slash_A831_star_845_star__B831_star_ + AMPAR_slash_A845_star__B831_star_ + AMPAR_slash_A831_star_845_star__B + AMPAR_slash_A845_star__B + AMPAR_slash_A831_star__B831_star_845_star_ + AMPAR_slash_A_B831_star_845_star_ + AMPAR_slash_A831_star__B845_star_ + AMPAR_slash_A_B845_star_
- Ser845_minus_P = AMPAR_memb_slash_A845_star__B + AMPAR_memb_slash_A831_star_845_star__B + AMPAR_memb_slash_A845_star__B831_star_ + AMPAR_memb_slash_A831_star_845_star__B831_star_ + AMPAR_memb_slash_A_B845_star_ + AMPAR_memb_slash_A831_star__B845_star_ + AMPAR_memb_slash_A_B831_star_845_star_ + AMPAR_memb_slash_A831_star__B831_star_845_star_
- Ser845_minus_PP = AMPAR_memb_slash_A845_star__B845_star_ + AMPAR_memb_slash_A831_star_845_star__B845_star_ + AMPAR_memb_slash_A845_star__B831_star_845_star_ + AMPAR_memb_slash_A835_star_845_star__B835_star_845_star_
- Ser831 = AMPAR_memb_slash_A845_star__B845_star_ + AMPAR_memb_slash_A_B845_star_ + AMPAR_memb_slash_A845_star__B + AMPAR_memb_slash_A_B
- Ser831_minus_P = AMPAR_memb_slash_A831_star_845_star__B845_star_ + AMPAR_memb_slash_A845_star__B831_star_845_star_ + AMPAR_memb_slash_A831_star__B845_star_ + AMPAR_memb_slash_A_B831_star_845_star_ + AMPAR_memb_slash_A831_star_845_star__B + AMPAR_memb_slash_A845_star__B831_star_ + AMPAR_memb_slash_A831_star__B + AMPAR_memb_slash_A_B831_star_
- Ser831_minus_PP = AMPAR_memb_slash_A835_star_845_star__B835_star_845_star_ + AMPAR_memb_slash_A831_star__B831_star_845_star_ + AMPAR_memb_slash_A831_star_845_star__B831_star_ + AMPAR_memb_slash_A831_star__B831_star_
- tot_mem_GluR12 = Ser845 + Ser845_minus_P + Ser845_minus_PP
- AMPAR_slash_total_mem = AMPAR_slash_GluR23_M + tot_mem_GluR12
- act_CaMKII_cyt = CaMKII_slash_tot_CaM_CaMKII + CaMKII_slash_tot_autonomous_CaMKII
- I_845 = AMPAR_slash_A831_star__B831_star_ + AMPAR_slash_A_B831_star_ + AMPAR_slash_A831_star__B + AMPAR_slash_A_B